Pathway: siroheme biosynthesis
Organism: Sinorhizobium sp

Class: Porphyrin-containing compound metabolism

Sub-pathway: precorrin-2 from uroporphyrinogen III
Step 1 of 1: Uroporphyrinogen-III C-methyltransferase, gene cobA, UniProt P21631, EC 2.1.1.107
  uroporphyrinogen III + 2 S-adenosyl-L-methionine => precorrin-2 + 2 S-adenosyl-L-homocysteine + H(+) [RHEA:32459] PMID:2546914
  uroporphyrinogen III + S-adenosyl-L-methionine => precorrin-1 + S-adenosyl-L-homocysteine + H(+) [RHEA:19089] PMID:2546914
  precorrin-1 + S-adenosyl-L-methionine => precorrin-2 + S-adenosyl-L-homocysteine [RHEA:21972] PMID:2546914
  Regulation: S-adenosylhomocysteine is an extremely powerful competitive inhibitor of the uroporphyrinogen III methylation. SUMT exhibits a substrate inhibition phenomenon at uroporphyrinogen III concentrations above 2 uM; this property might play a regulatory role in cobalamin biosynthesis. The enzyme activity is completely insensitive to feedback inhibition by cobalamin and corrinoid intermediates.
  Function: Catalyzes the two successive C-2 and C-7 methylation reactions involved in the conversion of uroporphyrinogen III to precorrin-2 via the intermediate formation of precorrin-1. It is a step in the biosynthesis of both cobalamin (vitamin B12) and siroheme. Neither uroporphyrin III nor the chlorin (factor I) is a substrate of SUMT.
  Evidence for the pathway: curator inference (PMID:2546914)
